A lipid-related gene of Arabidopsis thaliana (LIPID MAPS Proteome Database).

EC Number: 1.11.2.3
Catalytic Activity: RH + ROOH = ROH + ROH.
Cofactor: Name=Ca(2+); Xref=ChEBI:CHEBI:29108; Evidence={ECO:0000250};
Cofactor: Name=heme b; Xref=ChEBI:CHEBI:60344; Evidence={ECO:0000250}; Note=Binds 1 heme b (iron(II)-protoporphyrin IX) group. {ECO:0000250};
Function: Probable calcium-binding peroxygenase. May be involved in pollination.
Similarity: Belongs to the caleosin family. {ECO:0000305}.
Similarity: Contains 1 EF-hand domain. {ECO:0000305}.
Subcellular Location: Secreted {ECO:0000269 PubMed:11431566}.
Subunit: Homodimer. {ECO:0000250}.
Tissue Specificity: Expressed in pollen coat. {ECO:0000269 PubMed:11431566}.
GO function: calcium ion binding (IEA); lipase activity (ISS); plant seed peroxidase activity (IEA)
GO component: extracellular region (IEA)
Domains: Caleosin; EF-hand domain pair

The entry described above is AT1G23240, caleosin-7 (Arabidopsis thaliana).